Pathway figure: Relationship between Beta-catenin, MEN1, and NCOR1 mutations and the Wnt signaling pathway summarized
Paper: Role of Wnt/β-catenin signaling in hepatocellular carcinoma, pathogenesis, and clinical significance. Ahmed M Khalaf, et al. J Hepatocell Carcinoma. 2018;5:61-73. PMC6027703, F5
Possible Homo sapiens genes, matched automatically to the figure's text: CTNNB1, NCOR1, MEN1
Possible Mus musculus genes, matched automatically to the figure's text: Ctnnb1, Ncor1, Men1

Caption: Relationship between β-catenin, MEN1, and NCOR1 mutations and the Wnt signaling pathway summarized.
